Reaction class: C1b-C2b:*-*:C1b+C5a-C2b+C5a; C1b-C2b:*-*:C1b+C6a-C2b+C6a
KEGG reaction class RC00107 (atom-type changes at the reaction centre, the different atoms and the matched atoms)

Substrate-product pairs
3-Oxoadipate / 2-Maleylacetate
5-Methylmaleylacetate / 2-Methyl-3-oxoadipate

Reactions
3-Oxoadipate + NAD+ <=> 2-Maleylacetate + NADH + H+ (R02988)
3-Oxoadipate + NADP+ <=> 2-Maleylacetate + NADPH + H+ (R02989)
5-Methylmaleylacetate + NADH + H+ <=> 2-Methyl-3-oxoadipate + NAD+ (R09224)

Pathways
Benzoate degradation (rn00362)
Toluene degradation (rn00623)
Metabolic pathways (rn01100)
Microbial metabolism in diverse environments (rn01120)

Orthologs
maleylacetate reductase [EC:1.3.1.32] (K00217)
